Proposed MAPK pathways and their inhibitors involved in EVT dysfunction during an inflammatory state
Lipopolysaccharide induces cytokine production and decreases extravillous trophoblast invasion through a mitogen-activated protein kinase-mediated pathway: possible mechanisms of first trimester placental dysfunction. Lauren Anton, et al. Hum Reprod. 2012 Jan;27(1):61-72. PMC3241604, F7

Proposed MAPK pathways and their inhibitors involved in EVT dysfunction during an inflammatory state. (A) LPS binding to the TLR4 receptor activates a downstream signaling cascade resulting in the phosphorylation of specific MAPKs. Phosphorylation and subsequent activation of ERK1/2, p38 MAPK and JNK results in the translocation of these MAPKs into the nucleus where they activate transcription factors and up-regulate the genes responsible for IL-8 and IL-6 cytokine production. Along with the activated MAPKs, LPS binding to TLR4 results in the activation of NF-κB which is shown to represent the classical pathway of LPS/TLR4 activation of pro-inflammatory cytokine production. (B) In the presence of LPS, the activation of TLR4 results in the downstream phosphorylation and activation of ERK1/2 where it crosses into the nucleus, activates transcription factors and alters the genes responsible for decreased EVT invasion. The LPS-mediated increase in cytokine production and decrease in EVT invasion are both initiated by a TLR4-dependent signaling pathway but ultimately alterations in specific trophoblast functions occurs through different MAPK signaling mechanisms. Specific inhibitors of ERK1/2 (U0126), p38 MAPK (SB 202190) and JNK (SP 600125) show points of inhibition within each pathway. Asterisks denote MAPK proteins measured in our study by ELISA.

Candidate Homo sapiens genes, from OCR of the figure and alias matching: IRAK1, IRAK4, TRAF6, TLR4, MYD88
